RGL1: pathway-derived functional interactions
Reactome functional interaction network. Organism: Homo sapiens.

- RGL1 is functionally linked, without direction, to [same complex, shared input] HRAS.